CO2 fixation into oxaloacetate (anaplerotic)

Source: MetaCyc pathway diagram

Identifier: PWYQT-4429

Processes:
1. CO2 + H2O <=> hydrogencarbonate + H+
   catalysed by: CA-I [extracellular region]; carbonate dehydratase [chloroplast]; CynT (needs or is activated by Zn2+) (inhibited by cyanate, acetazolamide); β-carbonic anhydrase; Cab
2. phosphoenolpyruvate + hydrogencarbonate => phosphate + oxaloacetate
   catalysed by: phosphoenolpyruvate carboxylase; PpcA; Pep1 (needs or is activated by gly [cytoplasm], β-D-glucose 6-phosphate [cytoplasm], Mg2+ [cytoplasm]) (inhibited by asp [cytoplasm], (S)-malate [cytoplasm]); PpcA (needs or is activated by Mg2+) (inhibited by potassium chloride, sodium chloride, asp, ADP, GTP, ATP); Ppc (needs or is activated by CMP, β-D-fructose 1,6-bisphosphate, dioxane, CDP, acetyl-CoA, GTP, Mg2+, an alcohol) (inhibited by phospholactate, (RS)-phosphomalate, (S)-malate, asp); phosphoenolpyruvate carboxylase (needs or is activated by phosphate)
